Rv2250c regulon
Mycobacterium tuberculosis H37Rv, CoryneRegNet 7

Regulator gene: HTH-type transcriptional regulator

Activated targets (5):
- Rv2666: site ATGACCGCCCACTACTGGGCTACGA and ATGACCGCCCACTACTGGGCTACGA, experimental (Minch et al. 2015), PMID 25581030
- Rv1047, transposase: site ATGACCGCCCACTACTGGGCTACGA and ATGACCGCCCACTACTGGGCTACGA, experimental (Minch et al. 2015), PMID 25581030
Operon starting at Rv2249c
  - Rv2250c, HTH-type transcriptional regulator: site TCAGGCCAGGACTCGGCT, experimental (Minch et al. 2015), PMID 25581030
Operon starting at Rv2498c
  - scoA (Rv2504c), succinyl-CoA:3-ketoacid-CoA transferase subunit A: experimental (Minch et al. 2015), PMID 25581030
- Rv3115, transposase: site ATGACCGCCCACTACTGGGCTACGA and ATGACCGCCCACTACTGGGCTACGA, experimental (Minch et al. 2015), PMID 25581030

Repressed targets (29):
- msrA (Rv0137c), peptide methionine sulfoxide reductase MsrA: experimental (Minch et al. 2015), PMID 25581030
- Rv0205, transmembrane protein: site ATGGGCGGTACTGGCCATCG, experimental (Minch et al. 2015), PMID 25581030
- nirB (Rv0252), nitrite reductase large subunit NirB: site GTCGCCGGAGACTTCACGCCG, experimental (Minch et al. 2015), PMID 25581030
- pcp (Rv0319), pyrrolidone-carboxylate peptidase: site GTCGAGGCGCACGAAACGCCG, experimental (Minch et al. 2015), PMID 25581030
- Rv0537c, integral membrane protein: experimental (Minch et al. 2015), PMID 25581030
- mmpL13a (Rv1145), transmembrane transport protein: site TGCGACTGGGCGCCG, experimental (Minch et al. 2015), PMID 25581030
- vapC11 (Rv1561), ribonuclease VapC11: experimental (Minch et al. 2015), PMID 25581030
- Rv1747, ABC transporter ATP-binding protein/permease: site CGTCTGGGCG, experimental (Minch et al. 2015), PMID 25581030
- Rv1868, hypothetical protein: site TCGGCCGGTATTCGCAGACG, experimental (Minch et al. 2015), PMID 25581030
- Rv2250A: site CGGGCAGTGTGCGC, experimental (Minch et al. 2015), PMID 25581030
Operon starting at Rv2389c
  - Rv2390c, hypothetical protein: site CCCGCTTGAGGTCGATG, experimental (Minch et al. 2015), PMID 25581030
Operon starting at Rv2532c
  - pepQ (Rv2535c), cytoplasmic peptidase PepQ: site TCGACGGCCAGCTGTGGAC, experimental (Minch et al. 2015), PMID 25581030
- lppW (Rv2905), lipoprotein LppW: site TGACCGGGAACGTCTCGGCGATG, experimental (Minch et al. 2015), PMID 25581030
- dacB1 (Rv3330), penicillin-binding protein DacB: site CTAGGCCAGGTATCCGCG, experimental (Minch et al. 2015), PMID 25581030
- leuA (Rv3710), 2-isopropylmalate synthase: site GTGGTGGACGCAGAGT, experimental (Minch et al. 2015), PMID 25581030
Operon starting at Rv3892c
  - PE36 (Rv3893c), PE family protein PE36: experimental (Minch et al. 2015), PMID 25581030
- Rv0138, hypothetical protein: site TTCCAGCAGGGTGCG, experimental (Minch et al. 2015), PMID 25581030
- Rv0196, HTH-type transcriptional regulator: experimental (Minch et al. 2015), PMID 25581030
- aac (Rv0262c), aminoglycoside 2'-N-acetyltransferase: site GACGATTGGGCCAC, experimental (Minch et al. 2015), PMID 25581030
- Rv0318c, integral membrane protein: site CCCGGTTCTCGGCGACGA and CCCGGTTCTCGGCGACGA and CCCGGTTCTCGGCGACGA, experimental (Minch et al. 2015), PMID 25581030
- Rv0367c, hypothetical protein: experimental (Minch et al. 2015), PMID 25581030
- phoP (Rv0757), two component system response transcriptional positive regulator PhoP: site GCCAACGTGTCGGCGACG, experimental (Minch et al. 2015), PMID 25581030
- Rv0877, hypothetical protein: site GTCTTCCGGCAGTATTGG, experimental (Minch et al. 2015), PMID 25581030
Operon starting at Rv2736c
  - recA (Rv2737c), recombinase A: site GTGACACGCCGCGTGTGG, experimental (Minch et al. 2015), PMID 25581030
- Rv2749, hypothetical protein: site GTCAAAGGCCACTTC, experimental (Minch et al. 2015), PMID 25581030
Operon starting at Rv3264c
  - Rv3267, hypothetical protein: site CGGTCTGGTCGTCG, experimental (Minch et al. 2015), PMID 25581030
- Rv3631, transferase: site TGCGGTCAGTCTTCGACCACG, experimental (Minch et al. 2015), PMID 25581030
- dnaQ (Rv3711c), DNA polymerase III subunit epsilon: site GTGTGGTGGTCGACT, experimental (Minch et al. 2015), PMID 25581030
- ethA (Rv3854c), monooxygenase EthA: site CCGGCCAGGTGTTGACG, experimental (Minch et al. 2015), PMID 25581030
